Compound: Arsonoacetate
KEGG compound C06550

Properties
Formula: C2H5AsO5
Exact mass: 183.9353
Mol weight: 183.9797

Cross-references
CAS: 107-38-0
PubChem: 8779
ChEBI: 28506
NIKKAJI: J221.485G
